uncharacterized protein
KEGG ortholog K07123

Functional classification:
* KEGG Orthology (KO) > Not Included in Pathway or Brite > Poorly characterized > Function unknown

Genes in model organisms:
* Synechocystis sp. PCC 6803: sll0787

Cross-references:
* COG: COG2144
